microRNA: hsa-miR-3934-5p
Species: Homo sapiens
Database: DIANA-TarBase

Experimentally supported targets (51):
- ACKR3 (atypical chemokine receptor 3)
- ADNP (activity dependent neuroprotector homeobox)
- AFF4 (ALF transcription elongation factor 4)
- AQR (aquarius intron-binding spliceosomal factor)
- ATG16L1 (autophagy related 16 like 1)
- ATRIP (ATR interacting protein)
- CD300A (CD300a molecule)
- CDC123 (cell division cycle 123)
- COLEC12 (collectin subfamily member 12)
- CSE1L (chromosome segregation 1 like)
- DHX32 (DEAH-box helicase 32 (putative))
- DICER1 (dicer 1, ribonuclease III)
- DTL (denticleless E3 ubiquitin protein ligase adapter)
- EPM2AIP1 (EPM2A interacting protein 1)
- FOXO1 (forkhead box O1)
- FPGS (folylpolyglutamate synthase)
- GAB1 (GRB2 associated binding protein 1)
- GSK3B (glycogen synthase kinase 3 beta)
- HGS (hepatocyte growth factor-regulated tyrosine kinase substrate)
- HLA-DPA1 (major histocompatibility complex, class II, DP alpha 1)
- HSPA2 (heat shock protein family A (Hsp70) member 2)
- HSPH1 (heat shock protein family H (Hsp110) member 1)
- INPP5J (inositol polyphosphate-5-phosphatase J)
- IP6K1 (inositol hexakisphosphate kinase 1)
- KCTD5 (potassium channel tetramerization domain containing 5)
- LRP12 (LDL receptor related protein 12)
- MANEA (mannosidase endo-alpha)
- MAPK1 (mitogen-activated protein kinase 1)
- METTL21A (methyltransferase 21A, HSPA lysine)
- NR3C1 (nuclear receptor subfamily 3 group C member 1)
- PIGS (phosphatidylinositol glycan anchor biosynthesis class S)
- PISD (phosphatidylserine decarboxylase)
- PRDM1 (PR/SET domain 1)
- PROSER1 (proline and serine rich 1)
- RAD21 (RAD21 cohesin complex component)
- RALGPS2 (Ral GEF with PH domain and SH3 binding motif 2)
- RPL13A (ribosomal protein L13a)
- RPL30 (ribosomal protein L30)
- SHISA5 (shisa family member 5)
- SLAIN2 (SLAIN family member 2)
- SLC45A4 (solute carrier family 45 member 4)
- SLC60A2 (solute carrier family 60 member 2)
- SLK (STE20 like kinase)
- SNED1 (sushi, nidogen and EGF like domains 1)
- SON (SON DNA and RNA binding protein)
- SRP14 (signal recognition particle 14)
- TMEM154 (transmembrane protein 154)
- TRAK2 (trafficking kinesin protein 2)
- TRIB1 (tribbles pseudokinase 1)
- TRIO (trio Rho guanine nucleotide exchange factor)
- VPS35L (VPS35 endosomal protein sorting factor like)
